Automatic matches of the figure's words to Homo sapiens gene names (unchecked): OGA, OGT, IRS1

Caption: Depiction of O-GlcNAc’s role as a nutrient sensing rheostat. Nutrient flux directly impacts the levels of UDP-GlcNAc, which regulates the activity and substrate specificity of OGT. As a result the O-GlcNAcylated proteins and their corresponding biological functions are a response to the nutrient levels. Below are several examples of O-GlcNAc’s effect at various nutrient levels. Green area is “normal” effects of O-GlcNAcylation and the red areas are O-GlcNAcylation’s effects under extreme nutrient levels.
Paper: The Beginner’s Guide to O-GlcNAc: From Nutrient Sensitive Pathway Regulation to Its Impact on the Immune System. Michael P. Mannino, et al. Front Immunol. 2022;13:828648. PMC8841346, F2
Pathway figure: Beginner’s Guide to O-GlcNAc: From Nutrient Sensitive Pathway Regulation to Its Impact on the Immune System
